A KEGG ortholog group

[Functional classification]
- KEGG Orthology (KO) > Not Included in Pathway or Brite > Poorly characterized > Function unknown

Name of this ortholog: uncharacterized protein
KEGG ortholog K09918

[Genes in model organisms]
- Escherichia coli K-12 MG1655: yebG
- Pseudomonas aeruginosa PAO1: PA3413

[Cross-references]
- COG: COG3141
